Category: Severe Combined Immunodeficiency
Organism: Homo sapiens
Source: DisGeNet, disease

Members (6):
1. AK2, CD3D, CD3E, JAK3, TFRC, ZAP70